Activation of PPAR
Key event 2165, AOP-Wiki

Level of organisation: Cellular
Upstream events: peroxisome proliferator activated receptor promoter demethylation
Downstream events: Increase, Oxidative Stress; Activation of MMP-2 MMP-9; Activation of angiopoietin like protein 4; Activation of Angiogenic cytokines

Part of:
- Demethylation of PPAR promotor leading to vascular disrupting effects (AOP 510, as key event)